Automatic matches of the figure's words to Homo sapiens gene names (unchecked): EGF, ADAM12, ADAM10, ADAM17, EGFR, SRC

Caption: GPCR-mediated transactivation of EGFR. GPCRs induce the transactivation of EGFR through several mediators, including SRC kinases, Ca2+, PKC and PKA []. GPCR stimulation leads to activation of several members of the ADAM family of metalloproteases that generates the mature EGFR ligand from pro-HB-EGF. The release of the mature growth factor activates the EFGR and its subsequent downstream signaling cascades including activation of the mitogen-activated protein kinase (MAPK) transduction pathway controlling cell proliferation []. Adapted from [].
Paper: G Protein-Coupled Receptor Signaling in Stem Cells and Cancer. Jennifer R. Lynch, et al. Int J Mol Sci. 2016 May;17(5):707. PMC4881529, Figure 4
Pathway figure: GPCR-mediated transactivation of EGFR
